# Ribosomal RNA large subunit methyltransferase F (rlmF, PA3840); also called 23S rRNA mA1618 methyltransferase, rRNA adenine N-6-methyltransferase

Organism: Pseudomonas aeruginosa PAO1
Location: Cytoplasm (Potential)
General function: Involved in rRNA (adenine-N6-)-methyltransferase activity
Specific function: Specifically methylates the adenine in position 1618 of 23S rRNA

## Reactions
S-Adenosylmethionine + rRNA <=> S-Adenosylhomocysteine + rRNA containing N6-methyladenine

## Metabolites
S-Adenosylhomocysteine; S-Adenosylmethionine

## Gene Ontology
Component: cell part; cytoplasm; intracellular part
Function: catalytic activity; methyltransferase activity; N-methyltransferase activity; rRNA (adenine-N6-)-methyltransferase activity; transferase activity; transferase activity, transferring one-carbon groups
Process: cellular macromolecule metabolic process; macromolecule metabolic process; metabolic process; ncRNA metabolic process; RNA metabolic process; rRNA metabolic process; rRNA processing